Left side:
- didemethylasterriquinone D [didemethylasterriquinone D(1−)]: CHEBI:192553; formula C22H13N2O4, charge -1; SMILES O=C1C(O)=C(c2c[nH]c3ccccc23)C(=O)C([O-])=C1c1c[nH]c2ccccc12
- dimethylallyl diphosphate [prenyl diphosphate(3−)]: CHEBI:57623; formula C5H9O7P2, charge -3; SMILES CC(C)=CCOP(=O)([O-])OP(=O)([O-])[O-]
Right side:
- asterriquinone C1 [asterriquinone C1(1−)]: CHEBI:192557; formula C27H21N2O4, charge -1; SMILES C=CC(C)(C)c1[nH]c2ccccc2c1C1=C([O-])C(=O)C(c2c[nH]c3ccccc23)=C(O)C1=O
- diphosphate [diphosphate(3−)]: CHEBI:33019; formula HO7P2, charge -3; SMILES O=P([O-])([O-])OP(=O)([O-])O
Reaction SMILES (left to right): O=C1C([O-])=C(/C2=C/NC3=CC=CC=C32)C(=O)C(O)=C1C1=CNC2=CC=CC=C21.CC(C)=CCOP(=O)([O-])OP(=O)([O-])[O-]>>C=CC(C)(C)/C1=C(\C2=C([O-])C(=O)C(/C3=C/NC4=CC=CC=C43)=C(O)C2=O)C2=CC=CC=C2N1.O=P([O-])([O-])OP(=O)([O-])O
Status: approved, chemically balanced.

Enzymes curated in Swiss-Prot (1 proteins, 1 organisms):
- Aspergillus nidulans (strain FGSC A4 / ATCC 38163 / CBS 112.46 / NRRL 194 / M139) (Emericella nidulans): tdiB, Indole prenyltransferase tdiB (A7XRY3; physiological direction left-to-right; experimental; PMID:18029206)

Literature: PMID:18029206, PMID:17704773

These participants make up RHEA:72979: didemethylasterriquinone D + dimethylallyl diphosphate = asterriquinone C1 + diphosphate
Cross-references: MetaCyc RXN-15609
